RHEA:64392: a dipeptide(out) + H(+)(out) = a dipeptide(in) + H(+)(in)

Left side:
- a dipeptide [dipeptide zwitterion] (outside): CHEBI:90799; formula C4H6N2O3R2, charge 0; SMILES *C([NH3+])C(=O)NC(*)C(=O)[O-]
- H(+) [hydron] (outside): CHEBI:15378; formula H, charge 1; SMILES [H+]
Right side:
- a dipeptide [dipeptide zwitterion] (inside): CHEBI:90799; formula C4H6N2O3R2, charge 0; SMILES *C([NH3+])C(=O)NC(*)C(=O)[O-]
- H(+) [hydron] (inside): CHEBI:15378; formula H, charge 1; SMILES [H+]
Reaction SMILES (left to right): *C([NH3+])C(=O)NC(*)C(=O)[O-].[H+]>>*C([NH3+])C(=O)NC(*)C(=O)[O-].[H+]
Status: approved, transport across a membrane, chemically balanced.
Cross-references: EcoCyc TRANS-RXN0-288; MetaCyc TRANS-RXN0-288
General form of 13 reaction(s):
- L-alanyl-L-glutamate(out) + H(+)(out) = L-alanyl-L-glutamate(in) + H(+)(in) (RHEA:35131)
- glycyl-sarcosine(out) + H(+)(out) = glycyl-sarcosine(in) + H(+)(in) (RHEA:64396)
- L-alanyl-L-proline(out) + H(+)(out) = L-alanyl-L-proline(in) + H(+)(in) (RHEA:64420)
- L-leucyl-L-proline(out) + H(+)(out) = L-leucyl-L-proline(in) + H(+)(in) (RHEA:64424)
- glycyl-L-proline(out) + H(+)(out) = glycyl-L-proline(in) + H(+)(in) (RHEA:64428)
- glycyl-L-glutamine(out) + H(+)(out) = glycyl-L-glutamine(in) + H(+)(in) (RHEA:71671)
- glycyl-L-leucine(out) + H(+)(out) = glycyl-L-leucine(in) + H(+)(in) (RHEA:71675)
- L-phenylalanyl-L-phenylalanine(out) + H(+)(out) = L-phenylalanyl-L-phenylalanine(in) + H(+)(in) (RHEA:71707)
- L-tyrosylglycine(out) + H(+)(out) = L-tyrosylglycine(in) + H(+)(in) (RHEA:71711)
- L-leucyl-L-leucine(out) + H(+)(out) = L-leucyl-L-leucine(in) + H(+)(in) (RHEA:71715)
- N-acetyl-L-aspartyl-L-glutamate(out) + H(+)(out) = N-acetyl-L-aspartyl-L-glutamate(in) + H(+)(in) (RHEA:72595)
- L-alanyl-L-lysine(out) + H(+)(out) = L-alanyl-L-lysine(in) + H(+)(in) (RHEA:72611)
- L-alanyl-L-valine(out) + H(+)(out) = L-alanyl-L-valine(in) + H(+)(in) (RHEA:72615)

Enzymes curated in Swiss-Prot (8 proteins, 6 organisms):
- Candidozyma auris (Yeast) (Candida auris): PTR_C, Peptide transporter PTR_C (A0A2H0ZCS5; physiological direction left-to-right; experimental; PMID:35648145); PTR_A, Peptide transporter PTR_A (A0A2H0ZJA8; physiological direction left-to-right; experimental; PMID:35648145); PTR_B, Peptide transporter PTR_B (A0A2H0ZNJ6; physiological direction left-to-right; experimental; PMID:35648145)
- Homo sapiens (Human): SLC15A1, Solute carrier family 15 member 1 (P46059; physiological direction left-to-right; experimental; PMID:15521010, PMID:18367661, PMID:19685173, PMID:7896779, PMID:8914574)
- Oryctolagus cuniculus (Rabbit): SLC15A1, Solute carrier family 15 member 1 (P36836; physiological direction left-to-right; experimental; PMID:12082113, PMID:8139693, PMID:9051570)
- Canis lupus familiaris (Dog) (Canis familiaris): SLC15A1, Solute carrier family 15 member 1 (Q8WMX5; physiological direction left-to-right; by similarity)
- Mus musculus (Mouse): Slc15a1, Solute carrier family 15 member 1 (Q9JIP7; physiological direction left-to-right; by similarity)
- Rattus norvegicus (Rat): Slc15a1, Solute carrier family 15 member 1 (P51574; physiological direction left-to-right; by similarity)

Literature: PMID:18367661, PMID:7896779
